MNXR137567: PPM-mycolate-synthase

Reaction: methoxy-meroacid-3-mycolate-ppm (MNXM19308) + H2O (WATER) = Polyprenyl-mannose (MNXM2417) + methoxy-meroacid-3-mycolate (MNXM8874)
Not balanced or not checked.

The same reaction in each source database:
- ModelSEED rxn13526 (PPM-mycolate-synthase; PPMMS6): H+ + methoxy-meroacid-3-mycolate + Polyprenyl-mannose = H2O + methoxy-meroacid-3-mycolate-ppm
